Pathway figure: Multidomain structure and signaling pathway of HGF/c-Met
Paper: HGF/c-Met Axis: The Advanced Development in Digestive System Cancer. Zhiwei Shao, et al. Front Cell Dev Biol. 2020;8:801. PMC7649216, F1

Caption: The multidomain structure and signaling pathway of HGF/c-Met.
